Relations of Homo sapiens NAV2-AS2 in Comparative Toxicogenomics Database, through Pathway Commons

NAV2-AS2 is affected by triclosan [PMID 30510588].